Candidate Homo sapiens genes, from OCR of the figure and alias matching: TRAF2, TRADD, FADD, BID, BAX, APAF1

Caption: Cell Death Pathways. A. Apoptosis. In the extrinsic death receptor pathway, binding of an extracellular ligand such as TNF-α to its death receptor TNFR recruits adaptor molecules to form the death-inducing signaling complex (DISC). Caspase-8 cleaves and activates effector caspase-3 and -7. In the intrinsic mitochondrial pathway, intracellular stress signals such as DNA damage, hypoxia, or glucose deprivation activate the pro-apoptotic Bax and Bak. During mitochondrial outer membrane permeabilization, Bax and Bak form pores that allow the release of apoptogens such as cytochrome c into the cytosol. Cytochrome c and APAF1 form the apoptosome which recruits and activates caspase-9 and leads to caspase-3 and -7 activation. Death-receptor mediated caspase-8 activation can also cleave Bid to form truncated Bid (tBid) and activate the intrinsic pathway. B. Necrosis/Necroptosis. Excessive influx of Ca2+ into the mitochondria leads to opening of the mitochondrial permeability transition pore (mPTP) and disruption of the proton gradient and ATP synthesis. The influx of water and solutes into mitochondria leads to swelling and membrane rupture. Regulated necrosis, or necroptosis, occurs in the absence of caspase-3 where the RIP1-RIP3 complex facilitates necroptosis.
Paper: Cell Death in the Myocardium: My Heart Won’t Go On. Amabel M. Orogo, et al. IUBMB Life. ;65(8):651-656. PMC4074399, F1
Pathway figure: Cell Death Pathways
